MNXR101640: Mannosyl-oligosaccharide 1,2-alpha-mannosidase, Golgi apparatus

Reaction: D-mannose (MNXM1364107) + (alpha-D-mannosyl)4-beta-D-mannosyl-diacetylchitobiosyl-L-asparagine (protein) (MNXM6534) = (alpha-D-mannosyl)5-beta-D-mannosyl-diacetylchitobiosyl-L-asparagine (protein) (MNXM9447) + H2O (WATER)
Not balanced or not checked.
Compounds:
- D-mannose (MNXM1364107; chebi:4208), C6H12O6, charge 0, SMILES OC[C@H]1OC(O)[C@@H](O)[C@@H](O)[C@@H]1O
- (alpha-D-mannosyl)4-beta-D-mannosyl-diacetylchitobiosyl-L-asparagine (protein) (MNXM6534; biggM:m4masn)
- (alpha-D-mannosyl)5-beta-D-mannosyl-diacetylchitobiosyl-L-asparagine (protein) (MNXM9447; biggM:m5masnB2)
- H2O (WATER; mnx:WATER), H2O, charge 0, SMILES [H]O[H]

The same reaction in each source database:
- BiGG MM5cg (Mannosyl-oligosaccharide 1,2-alpha-mannosidase, Golgi apparatus): (alpha-D-mannosyl)4-beta-D-mannosyl-diacetylchitobiosyl-L-asparagine (protein) + D-Mannose = H2O H2O + (alpha-D-mannosyl)5-beta-D-mannosyl-diacetylchitobiosyl-L-asparagine (protein)
